# The Chemosynthetic Macromolecule-Extended Pillararene Macrocycle NanoPore (EPM-NP) Family (TC 1.D.321)

Transporter Classification Database family. Class 1: Channels/Pores; subclass 1.D: Non-Ribosomally Synthesized Channels.

The Chemosynthetic Macromolecule -

Extended Pillararene Macrocycle NanoPore (EPM-NP) Family

Pillararenes are a unique group of supramolecular macrocycles, presenting important features and potential applications on account of their intrinsic structural properties and functionalities (Zhang et al. 2018). Pillararenes are macrocyclic oligomers of alkoxybenzene akin to calixarenes but tethered at the 2,5-positions via methylene bridges. Benefiting from their unique pillar-shaped architecture favorable for diverse functionalization and versatile host-guest properties, pillararenes decorated with chelating groups work well by supporting platforms to construct extractants or adsorbents for metal ion separation (Chen et al. 2019).

Qiao et al. 2021 introduced a chemosynthetic macromolecule-extended pillararene macrocycle (EPM) as a chemically defined transmembrane nanopore that exhibits selective transmembrane transport. The ionic current measurements revealed stable insertion of individual EPM nanopores into a lipid bilayer membrane and remarkable cation type-selective transport, with up to a 21-fold selectivity for potassium over sodium ions. Other cations could also be transported (Qiao et al. 2021). This resulted in a new class of synthetic nanopores with custom transport functionality imprinted in their atomically defined chemical structures.

Linear pillar[5]arene-containing conjugated polymers were designed and synthesized via metathesis cyclopolymerization of pillar[5]arene-functionalized 1,6-heptadiyne (Wu et al. 2019). Upon addition of an ionic guest, such polymers could form inclusion complexes, of which the glass transition temperature decreased dramatically. With the aid of ionic guest and host-guest complexations between the pendant pillararenes and guest, these supramolecular materials exhibited tunable conductivity from 10-12 to 10-3 S·cm-1 at 30 °C. In addition, compared with the polymers without pendant pillar[5]arenes, such polymers showed better compatibility with the ionic guest, which could prevent the leakage of the latter one and was good for the conductivity of the material.